LGALS2
Organism: Homo sapiens
Identifier: P05162
Protein name: Galectin-2

Regulation collected from pathway and interaction resources:
1. Small molecules without a cited paper, each acts on LGALS2: 5746 [CancerDrugsDB]
2. Binding partners, no direction known: LGALS2 [HINT, HPRD; PMID 27563008, 8262940, 8411163]; LTA [HPRD, Lit-BM-17, SPIKE; PMID 15129282]; SDCBP [HuRI, IntAct; PMID 25416956, 32296183]; SDCBP2 [HuRI, IntAct; PMID 25416956, 31515488, 32296183]

Intercellular roles and location: extracellular, intracellular, secreted receptor